PhnF regulon
Azorhizobium caulinodans ORS 571, RegPrecise 3

Biological process: Phosphonate utilization
Regulator family: GntR/Others
Regulator locus tag: AZC_3391
Regulog: PhnF - Rhizobiales
Regulator type: Transcription factor
Regulation mode: repressor
Size: 1 genes in 1 operons
Method: comparative genomics reconstruction; positions are relative to the first gene's start codon

Regulated operons:
Operon phnF
  Sites: TTGTATAAAAGTCTATACAA at -63 (score 4.6); AAGTCTATACAAATAGGCAA at -55 (score 4.8)
  phnF (AZC_3391): Transcriptional regulator for phosphonate utilization, GntR family
